Reaction: NADH (MNXM10) + Oxidized-2-4Fe-4S-Ferredoxins (MNXM732260) = H(+) (MNXM1) + Reduced-2-4Fe-4S-Ferredoxins (MNXM732534) + NAD(+) (MNXM8)
Mass and charge balanced.
Compounds:
- NADH (MNXM10; chebi:57945), C21H27N7O14P2, charge -2, SMILES NC(=O)C1=CN([C@@H]2O[C@H](COP(=O)([O-])OP(=O)([O-])OC[C@H]3O[C@@H](N4C=NC5=C4N=CN=C5N)[C@H](O)[C@@H]3O)[C@@H](O)[C@H]2O)C=CC1
- Oxidized-2-4Fe-4S-Ferredoxins (MNXM732260; seedM:cpd27738), Fe4S4*16, charge 12, SMILES [*][*][Fe+3]1([*][*])S[Fe+3]([*][*])([*][*])S1.[*][*][Fe+3]1([*][*])S[Fe+3]([*][*])([*][*])S1
- H(+) (MNXM1; mnx:PROTON), H, charge 1, SMILES [H+]
- Reduced-2-4Fe-4S-Ferredoxins (MNXM732534; seedM:cpd28062), Fe4S4*16, charge 10, SMILES [*][*][Fe+2]1([*][*])S[Fe+3]([*][*])([*][*])S1.[*][*][Fe+2]1([*][*])S[Fe+3]([*][*])([*][*])S1
- NAD(+) (MNXM8; chebi:57540), C21H26N7O14P2, charge -1, SMILES NC(=O)C1=CC=C[N+]([C@@H]2O[C@H](COP(=O)([O-])OP(=O)([O-])OC[C@H]3O[C@@H](N4C=NC5=C4N=CN=C5N)[C@H](O)[C@@H]3O)[C@@H](O)[C@H]2O)=C1

The same reaction in each source database:
- ModelSEED: NAD + H+ + Reduced-2-4Fe-4S-Ferredoxins = NADH + Oxidized-2-4Fe-4S-Ferredoxins

Names: NAD+-ferredoxin reductase; NADH flavodoxin oxidoreductase; NADH-ferredoxin NAP reductase (component of naphthalene dioxygenase multicomponent enzyme system); NADH-ferredoxin TOL reductase (component of toluene dioxygenase); NADH-ferredoxin oxidoreductase; NADH-ferredoxin reductase; NADH2-ferredoxin oxidoreductase; RXN-12365.c; ferredoxin reductase (ambiguous); ferredoxin-NAD reductase; ferredoxin-NAD+ reductase; ferredoxin-linked NAD+ reductase; ferredoxin-nicotinamide adenine dinucleotide reductase; ferredoxin:NAD+ oxidoreductase; reductase, reduced nicotinamide adenine dinucleotide-ferredoxin; ferredoxin--NAD(+) reductase
EC numbers: 1.18.1.3 (ferredoxin--NAD(+) reductase)
Source identifiers: ModelSEED rxn22825
MetaNetX MNXR176380
